Reaction: H2O + Tetra-N-acetylchitotetraose <-> Acetate + Tri-N-acetylchitotetraose (SABIO-RK)

Bacillus cereus: peptidoglycan-N-acetylglucosamine deacetylase (EC 3.5.1.104).
  - Tetra-N-acetylchitotetraose + H2O => Tri-N-acetylchitotetraose + Acetate; rate law Michaelis-Menten; recombinant; pH 6, 50 °C; Km(Tetra-N-acetylchitotetraose) 0.00118 M, Vmax 0.0007883 mol s^-1 g^-1, kcat/Km(Tetra-N-acetylchitotetraose) 2.4e+04 M^-1 s^-1
Bacillus cereus: peptidoglycan-N-acetylglucosamine deacetylase (EC 3.5.1.104), BC_3618 (Q81AF4). Source: Peptidoglycan N-acetylglucosamine deacetylases from Bacillus cereus, highly conserved proteins in Bacillus anthracis (PMID 15961396).
  - H2O + Tetra-N-acetylchitotetraose => Acetate + Tri-N-acetylchitotetraose; rate law Michaelis-Menten; recombinant; pH 8, 37 °C; Vmax 0.001622 mol s^-1 g^-1, Km(Tetra-N-acetylchitotetraose) 0.0015 M, kcat/Km(Tetra-N-acetylchitotetraose) 2.99e+04 M^-1 s^-1
Zea mays: chitinase (EC 3.2.1.14), CHIA (P29022). Source: Characterization of maize chitinase-A, a tough allergenic molecule (PMID 28328103).
  - H2O + Tetra-N-acetylchitotetraose => Tri-N-acetylchitotetraose + Acetate; tissue kernel; rate law Michaelis-Menten; recombinant; 37 °C; concentration(unknown compound) 1.7e-07 M, kcat/Km(Tetra-N-acetylchitotetraose) 1.092e+05 M^-1 s^-1, enthalpy change -1.801 ± 0.2889 J/mol, Km(Tetra-N-acetylchitotetraose) 0.00051 ± 2e-05 M, kcat 55.67 ± 1.45 s^-1, concentration(Tetra-N-acetylchitotetraose) 0 to 0.0007 M
  - Tetra-N-acetylchitotetraose + H2O => Tri-N-acetylchitotetraose + Acetate; tissue kernel; rate law Michaelis-Menten; recombinant; 37 °C; concentration(Tetra-N-acetylchitotetraose) 0 to 0.001 M, enthalpy change -2.04 ± 0.102 J/mol, kcat 56.27 ± 1.4 s^-1, kcat/Km(Tetra-N-acetylchitotetraose) 5.801e+04 M^-1 s^-1, Km(Tetra-N-acetylchitotetraose) 0.00097 ± 4e-05 M, concentration(unknown compound) 1.7e-07 M
  - Tetra-N-acetylchitotetraose + H2O => Tri-N-acetylchitotetraose + Acetate; tissue kernel; rate law Michaelis-Menten; recombinant; 50 °C; concentration(unknown compound) 1.7e-07 M, kcat/Km(Tetra-N-acetylchitotetraose) 5.446e+04 M^-1 s^-1, Km(Tetra-N-acetylchitotetraose) 0.00127 ± 4e-05 M, kcat 69.01 ± 1.63 s^-1, enthalpy change -2.117 ± 0.3284 J/mol
  - H2O + Tetra-N-acetylchitotetraose => Acetate + Tri-N-acetylchitotetraose; tissue kernel; rate law Michaelis-Menten; recombinant; 70 °C; enthalpy change -2.107 ± 0.3371 J/mol, kcat 53.1 ± 1.34 s^-1, concentration(unknown compound) 1.7e-07 M, kcat/Km(Tetra-N-acetylchitotetraose) 4.117e+04 M^-1 s^-1, Km(Tetra-N-acetylchitotetraose) 0.00129 ± 4e-05 M